A biochemical reaction

[Equation]
dTDP-glucose + 2 NADP+ + H2O <=> dTDP-D-glucuronate + 2 NADPH + 2 H+

[Compounds]
- H2O (C00001, H2O)
- NADPH (C00005, C21H30N7O17P3)
- NADP+ (C00006, C21H29N7O17P3)
- H+ (C00080, H)
- dTDP-glucose (C00842, C16H26N2O16P2)
- dTDP-D-glucuronate (C06017, C16H24N2O17P2)

[Substrate-product pairs]
- NADPH / NADP+ (RC00001)
- dTDP-glucose / dTDP-D-glucuronate (RC00291)

This reaction is dTDP-D-glucose dehydrogenase, plant.
KEGG reaction R02983

[Enzymes]
- (EC 1.1.1.-)
